Amino Acid Metabolism in Cancer Drug Resistance
Amino Acid Metabolism in Cancer Drug Resistance. Hee-Chan Yoo, et al. Cells. 2022 Jan;11(1):140. PMC8750102, F8

Glutathione metabolism is involved in drug resistance in cancer cells. Glutathione enters the cytosol via plasma membrane glutathione transporters such as SLC13A3 or is synthesized through the glutathione biosynthesis pathway. Glutamine-derived glutamate is the major source of glutathione biosynthesis. Most cysteine is taken up by the circulation, and in its oxidized dimer form, cystine is taken up via SLC7A11. Additionally, cysteine can be synthesized from serine and methionine via the transsulfuration pathway. Reduced glutathione can convert hydrogen peroxide and lipid peroxide to water and alcohol, respectively, protecting cells from oxidative damage. OXPHOS: oxidative phosphorylation; ROS: reactive oxygen species; GS: glutathione synthetase; GCL: glutamate–cysteine ligase; GPX: glutathione peroxidases; GR: glutathione reductase; GGT: gamma-glutamyl transferases; LOOH: lipid hydroperoxide; LOH: lipid alcohol; γ-Glu-Cys: gamma-glutamylcysteine.

Possible Homo sapiens genes, matched automatically to the figure's text: SLC1A5, GLS, SLC7A11, SLC13A3
Possible Mus musculus genes, matched automatically to the figure's text: Slc1a5, Gls, Slc7a11, gs, Gs, H20, Slc13a3
